Regulator: KHDRBS1
Type: protein
Organism: Homo sapiens
Identifier: Q07666
Protein name: KH domain-containing, RNA-binding, signal transduction-associated protein 1

Targets:
KHDRBS1 down-regulates the activity of CREBBP by binding. PMID 12496368
KHDRBS1 up-regulates the activity of NRXN1 by post transcriptional regulation. PMID 22196734